Sandestig-Stefanova syndrome
KEGG disease H02821
Category: Congenital malformation

Sandestig-Stefanova syndrome (SANDSTEF) is an autosomal recessive developmental syndrome characterized by microcephaly, trigonocephaly, congenital cataracts, microphthalmia, facial findings, camptodactyly, periventricular white matter loss, thin corpus callosum, delayed myelination, and poor prognosis. This syndrome is caused by mutations in the NUP188 gene, which is a part of the large nuclear pore complexes (NPCs).

## Genes
NUP188 (nucleoporin 188)

## Classification
Human diseases in ICD-11 classification > 20 Developmental anomalies > Multiple developmental anomalies or syndromes > LD2Y  Other specified multiple developmental anomalies or syndromes

## Cross-references
ICD-11: LD2Y
OMIM: 618804

## References
Sandestig A et al. NUP188 Biallelic Loss of Function May Underlie a New Syndrome: Nucleoporin 188 Insufficiency Syndrome? Mol Syndromol 10:313-319 (2020) doi:10.1159/000504818
Korulmaz A et al. A Boy with Sandestig-Stefanova Syndrome and Genital Abnormalities. Mol Syndromol 13:343-349 (2022) doi:10.1159/000521331
